Sodium channel

Organism: Homo sapiens

Subunits
Sodium channel protein type 10 subunit alpha (SCN10A, UniProt Q9Y5Y9). This protein mediates the voltage-dependent sodium ion permeability of excitable membranes. Assuming opened or closed conformations in response to the voltage difference across the membrane, the protein forms a sodium-selective channel through which sodium ions may pass in accordance with their electrochemical gradient. It is a tetrodotoxin-resistant sodium channel isoform. Its electrophysiological properties vary depending on the type of the associated beta subunits (in vitro). Plays a role in neuropathic pain mechanisms
Sodium channel subunit beta-1 (SCN1B, UniProt Q07699). Crucial in the assembly, expression, and functional modulation of the heterotrimeric complex of the sodium channel. The subunit beta-1 can modulate multiple alpha subunit isoforms from brain, skeletal muscle, and heart. Its association with neurofascin may target the sodium channels to the nodes of Ranvier of developing axons and retain these channels at the nodes in mature myelinated axons

Transport
Sodium: Neuron, Extracellular Space => Neuron, Cytoplasm; transporter in Neuron, Cell Membrane